Organism: Homo sapiens
Source: OmniPath curated transcription factor targets

Targets, with the resources that list them (4):
- AR (androgen receptor): CollecTRI, TRRUST; PMID 11117529
- LRRN3 (leucine rich repeat neuronal 3): CollecTRI, TRRUST; PMID 21908575
- MUC1 (mucin 1, cell surface associated): CollecTRI, TRRUST; PMID 17717071
- MYCN (MYCN proto-oncogene, bHLH transcription factor): CollecTRI, TRRUST; PMID 21123453

Transcription factor: PIAS2 (protein inhibitor of activated STAT 2)
